TMEM244 (Homo sapiens): relations recorded in Comparative Toxicogenomics Database

TMEM244 is affected by Archazolid B [PMID 25218289]; benzo[a]pyrene [PMID 27901495]; temozolomide [PMID 31758290]; valproic acid [PMID 29154799].